EC 2.9.1.3: tRNA 2-selenouridine synthase (BRENDA)
MetaCyc pathways: tRNA-uridine 2-thiolation and selenation (bacteria)

Sierant, M.; Leszczynska, G.; Sadowska, K.; Komar, P.; Radzikowska-Cieciura, E.; Sochacka, E.; Nawrot, B. Escherichia coli tRNA 2-selenouridine synthase (SelU) converts S2U-RNA to Se2U-RNA via S-geranylated-intermediate (2018), FEBS Lett., 592, 2248-2258 .
Organisms: Escherichia coli, Escherichia coli K12
Protein: selU (P33667) [Escherichia coli, Escherichia coli K12]
Natural substrates and products: selenophosphate + geranyl diphosphate + 5-methylaminomethyl-2-thiouridine34 in tRNA + H2O -> 5-methylaminomethyl-2-selenouridine34 in tRNA + (2E)-3,7-dimethylocta-2,6-diene-1-thiol + diphosphate + phosphate (the enzyme converts 5-methylaminomethyl-2-uridine and 5-carboxymethylaminomethyl-2-uridine to the respective selenouridine forms in a two-step process that involves geranylation and subsequent phosphoselenation of the resulting geranylated intermediates. The resultant seleno-phosphorylated uridine intermediates further react with a water molecule to release a phosphate anion and 2-selenouridine tRNA) [Escherichia coli, Escherichia coli K12]
Substrates and products: 5-methylaminomethyl-2-(Se-phospho)selenouridine34 in tRNA + H2O -> 5-methylaminomethyl-2-selenouridine34 in tRNA + phosphate [Escherichia coli, Escherichia coli K12]; geranyl diphosphate + 5-methylaminomethyl-2-thiouridine34 in tRNA -> 5-methylaminomethyl-2-(S-geranyl)thiouridine34 in tRNA + diphosphate [Escherichia coli, Escherichia coli K12]; selenophosphate + 5-methylaminomethyl-2-(S-geranyl)thiouridine34 in tRNA -> 5-methylaminomethyl-2-(Se-phospho)selenouridine34 in tRNA + (2E)-3,7-dimethylocta-2,6-diene-1-thiol [Escherichia coli, Escherichia coli K12]; selenophosphate + geranyl diphosphate + 5-methylaminomethyl-2-thiouridine34 in tRNA + H2O -> 5-methylaminomethyl-2-selenouridine34 in tRNA + (2E)-3,7-dimethylocta-2,6-diene-1-thiol + diphosphate + phosphate (overall reaction. Reaction with tRNA anticodon-stem-loop fragments. The enzyme converts 5-methylaminomethyl-2-uridine and 5-carboxymethylaminomethyl-2-uridine to the respective selenouridine forms in a two-step process that involves geranylation and subsequent phosphoselenation of the resulting geranylated intermediates. The resultant seleno-phosphorylated uridine intermediates further react with a water molecule to release a phosphate anion and 2-selenouridine tRNA. The selenation reaction is much faster than the geranylation of the corresponding 2-thiouridine-anticodon-stem-loop fragment) [Escherichia coli, Escherichia coli K12]
Names used: selU [Escherichia coli]

Jager, G.; Chen, P.; Bjork, G.R. Transfer RNA bound to mnmh protein is enriched with geranylated tRNA-a possible intermediate in its selenation (2016), PLoS One, 11, e0153488 .
Organisms: Salmonella enterica subsp. enterica serovar Typhimurium
Protein: selU (Q8ZR88)
Natural substrates and products: selenophosphate + geranyl diphosphate + 5-methylaminomethyl-2-thiouridine34 in tRNA + H2O -> 5-methylaminomethyl-2-selenouridine34 in tRNA + (2E)-3,7-dimethylocta-2,6-diene-1-thiol + diphosphate + phosphate (the enzyme converts 5-methylaminomethyl-2-uridine and 5-carboxymethylaminomethyl-2-uridine to the respective selenouridine forms in a two-step process that involves geranylation and subsequent phosphoselenation of the resulting geranylated intermediates. The resultant seleno-phosphorylated uridine intermediates further react with a water molecule to release a phosphate anion and 2-selenouridine tRNA)
Substrates and products: 5-methylaminomethyl-2-(Se-phospho)selenouridine34 in tRNA + H2O -> 5-methylaminomethyl-2-selenouridine34 in tRNA + phosphate; geranyl diphosphate + 5-methylaminomethyl-2-thiouridine34 in tRNA -> 5-methylaminomethyl-2-(S-geranyl)thiouridine34 in tRNA + diphosphate; selenophosphate + 5-methylaminomethyl-2-(S-geranyl)thiouridine34 in tRNA -> 5-methylaminomethyl-2-(Se-phospho)selenouridine34 in tRNA + (2E)-3,7-dimethylocta-2,6-diene-1-thiol
Variants: G67E (mutation in the rhodanese domain increases the intrinsic low geranylation activity of the wild type MnmH); G67E/K155A (the mutant enzyme does not transfer in vitro a geranyl group from geranylpyrophosphate to tRNA)
Names used: selU; tRNA 2-selenouridine synthase

Su, D.; Ojo, T.T.; Soell, D.; Hohn, M.J. Selenomodification of tRNA in archaea requires a bipartite rhodanese enzyme (2012), FEBS Lett., 586, 717-721 .
Organisms: Methanocaldococcus fervens, Methanocaldococcus infernus, Methanocaldococcus jannaschii, Methanocaldococcus sp. FS406-22, Methanocaldococcus vulcanius, Methanococcus aeolicus, Methanococcus vannielii, Methanococcus voltae, Methanothermococcus okinawensis, Methanococcus maripaludis
Protein: MMP0899 (Q6LYT8) (MMP0899 (Q6LYT8): ATP/GTP-binding site motif A (P-loop)) [Methanococcus maripaludis]
Natural substrates and products: selenophosphate + geranyl diphosphate + 5-methylaminomethyl-2-thiouridine34 in tRNA + H2O -> 5-methylaminomethyl-2-selenouridine34 in tRNA + (2E)-3,7-dimethylocta-2,6-diene-1-thiol + diphosphate + phosphate [Methanocaldococcus jannaschii, Methanococcus aeolicus, Methanococcus maripaludis, Methanococcus voltae, Methanococcus vannielii, Methanocaldococcus fervens, Methanocaldococcus infernus, Methanocaldococcus vulcanius, Methanocaldococcus sp. FS406-22, Methanothermococcus okinawensis]
Function: evolution (the putative bipartite ortholog of the bacterial YbbB gene is identified in twelve additional archaeal genomes. Its function is confirmed as a tRNA 2-selenouridine synthase through biochemical and genetic experiments. A phylogenetic analysis of bacterial and archaeal versions of this enzyme provides insights into the early evolution of tRNA 2-selenouridine synthase. The active site loop containing the YbbB-characteristic CXRGGXRS motif near the C-terminus of the rhodanese domain and the Walker A motif (GX4GKT) at the N-terminus of the P-loop domain are highly conserved among the archaeal and bacterial YbbB sequences. The identified archaeal YbbB orthologs represent a bipartite version of bacterial tRNA 2-selenouridine synthase) [Methanocaldococcus jannaschii, Methanococcus aeolicus, Methanococcus maripaludis, Methanococcus voltae, Methanococcus vannielii, Methanocaldococcus fervens, Methanocaldococcus infernus, Methanocaldococcus vulcanius, Methanocaldococcus sp. FS406-22, Methanothermococcus okinawensis]

Wolfe, M.D.; Ahmed, F.; Lacourciere, G.M.; Lauhon, C.T.; Stadtman, T.C.; Larson, T.J. Functional diversity of the rhodanese homology domain the Escherichia coli ybbB gene encodes a selenophosphate-dependent tRNA 2-selenouridine synthase (2004), J. Biol. Chem., 279, 1801-1809 .
Organisms: Escherichia coli, Escherichia coli TL524
Natural substrates and products: selenophosphate + geranyl diphosphate + 5-methylaminomethyl-2-thiouridine34 in tRNA + H2O -> 5-methylaminomethyl-2-selenouridine34 in tRNA + (2E)-3,7-dimethylocta-2,6-diene-1-thiol + diphosphate + phosphate (ybbB is required in vivo for the specific substitution of selenium for sulfur in 2-thiouridine residues in Escherichia coli tRNA. This modified tRNA nucleoside, 5-methylaminomethyl-2-selenouridine (mnm5se2U), is located at the wobble position of the anticodons of tRNALys, tRNAGlu, and tRNA1Gln) [Escherichia coli, Escherichia coli TL524]
Substrates and products: selenophosphate + geranyl diphosphate + 5-methylaminomethyl-2-thiouridine34 in tRNA + H2O -> 5-methylaminomethyl-2-selenouridine34 in tRNA + (2E)-3,7-dimethylocta-2,6-diene-1-thiol + diphosphate + phosphate [Escherichia coli, Escherichia coli TL524]
Function: malfunction (an Escherichia coli mutant deficient in ybbB is incapable of incorporating selenium into tRNA) [Escherichia coli]
Variants: C96S (wild-type enzyme and mutant enzyme C96S produce similar amounts of 75Se-labeled tRNA) [Escherichia coli]; C97S (no evidence of tRNA modification with 75Se in vivo) [Escherichia coli]
Cloning: overexpression in Escherichia coli BL21(DE3) [Escherichia coli]
Names used: ybbB [Escherichia coli]

Veres, Z.; Stadtman, T.C. A purified selenophosphate-dependent enzyme from Salmonella typhimurium catalyzes the replacement of sulfur in 2-thiouridine residues in tRNAs with selenium (1994), Proc. Natl. Acad. Sci. USA, 91, 8092-8096 .
Organisms: Salmonella enterica subsp. enterica serovar Typhimurium
Natural substrates and products: selenophosphate + geranyl diphosphate + 5-methylaminomethyl-2-thiouridine34 in tRNA + H2O -> 5-methylaminomethyl-2-selenouridine34 in tRNA + (2E)-3,7-dimethylocta-2,6-diene-1-thiol + diphosphate + phosphate
KM: 0.0171 mM for Selenophosphate (pH 7.2, 37°C)